Possible mechanism underlying hepatotoxicity
Pollutants in Microenvironmental Cellular Interactions During Liver Inflammation Cancer Transition and the Application of Multi-Omics Analysis. Yulun Jian, et al. Toxics. 2025 Mar;13(3). PMC11945810, F1

A schematic representation of possible mechanism underlying hepatotoxicity. Various environmental pollutants, including metal contaminants, fossil fuel combustion by-products, and persistent organic pollutants, induce the pathological development of liver diseases through prolonged exposure, involving multiple biological levels. At the cellular level, pollutants contribute to liver disease not only by disrupting immune cells within the liver, such as macrophages and B cells, but also by recruiting extrahepatic immune cells that affect the immune microenvironment. In terms of pathway regulation, pollutants impair critical signaling pathways by reducing ATP production, causing mitochondrial metabolic dysfunction, and activating the NF-κB pathway to interfere with cytokine release. This disruption triggers hepatic lesions, beginning with liver steatosis (non-alcoholic fatty liver), progressing to fibrosis and tissue remodeling, and ultimately potentially leading to liver cancer. This gradual progression underscores the crucial role of long-term exposure in the pollution-mediated development of liver disease

Automatic matches of the figure's words to Homo sapiens gene names (unchecked): CS, PAH, TNF
